Roles of PRR genes in the circadian clock and output pathways
Transcriptional activation and repression in the plant circadian clock: Revisiting core oscillator feedback loops and output pathways. Jing Li, et al. Plant Commun. 2025 Aug 11;6(8). PMC12365851, F3

The roles of PRR genes in the circadian clock and output pathways.(A) The circadian clock genes PRR9/7/5 regulate plant growth, development, and metabolism through multiple molecular mechanisms.(B) PRR9/7/5 control flowering time in various plant species, including Arabidopsis, pear, sugar beet, chrysanthemum, barley, rice, and soybean. Dashed lines represent putative regulatory relationships.(C) PRR9/7/5 are essential for plant responses to environmental stresses such as heat, cold, salinity, and drought by directly or indirectly regulating the expression of stress-response genes, including CBF genes, HKT2;1, and ABF3, in multiple species such as Arabidopsis, rice, and soybean.(D) TOC1 regulates diverse aspects of plant growth and development by directly or indirectly controlling the expression of genes involved in hypocotyl elongation, thermomorphogenesis, the cell cycle, autophagy, the Krebs cycle, fatty acid metabolism, and auxin signaling.(E) TOC1 is crucial in the regulation of plant responses to abiotic and biotic stresses by modulating the expression of stress-related genes and integrating circadian clock signals with stress-response mechanisms

Automatic matches of the figure's words to Homo sapiens gene names (unchecked): PRR9, PRR7, PRR5, CDC6
